Organism: Homo sapiens

Subunits
Homeobox protein Hox-A9 (HOXA9, UniProt P31269). Sequence-specific transcription factor which is part of a developmental regulatory system that provides cells with specific positional identities on the anterior-posterior axis. Required for induction of E-selectin and VCAM-1, on the endothelial cells surface at sites of inflammation.
Mothers against decapentaplegic homolog 6 (SMAD6, UniProt O43541). Acts as a mediator of TGF-beta and BMP antiflammatory activity. Suppresses IL1R-TLR signaling through its direct interaction with PEL1, preventing NF-kappa-B activation, nuclear transport and NF-kappa-B-mediated expression of proinflammatory genes. May block the BMP-SMAD1 signaling pathway by competing with SMAD4 for receptor-activated SMAD1-binding. Binds to regulatory elements in target promoter regions.

Enzyme or complex: SMAD6-HOXA9 complex